# References for The OctiPhenyl-Beta Barrel (OP-BB) Family (TC 1.D.221)

Das, G. and S. Matile. (2002). Transmembrane pores formed by synthetic p-octiphenyl β-barrels with internal carboxylate clusters: regulation of ion transport by pH and Mg2+- complexed 8-aminonaphthalene-1,3,6-trisulfonate. Proc. Natl. Acad. Sci. USA 99: 5183-5188.
Kumar, N. and N. Madhavan. (2023). Small molecule-derived pH-gated ion transporters. Org Biomol Chem. [Epub: Ahead of Print]